An enzyme

The enzyme described above: Transferred to 3.4.24.56
EC 3.4.22.11
Class: Hydrolases > Acting on peptide bonds (peptidases) > Cysteine endopeptidases

Comment
- Transferred entry: insulinase. Now EC 3.4.24.56, insulysin

History
- EC 3.4.22.11 created 1976, deleted 1978 [transferred to EC 3.4.99.45, deleted 1993]
